Ortholog: taxis protein CheF
KEGG ortholog K09156
Symbol: cheF

Pathways:
* Two-component system (map02020)

Functional classification:
* KEGG Orthology (KO) > Not Included in Pathway or Brite > Unclassified: signaling and cellular processes > Cell motility

Cross-references:
* COG: COG2469

References:
* Schlesner M et al. Identification of Archaea-specific chemotaxis proteins which interact with the flagellar apparatus. BMC Microbiol 9:56 (2009) doi:10.1186/1471-2180-9-56
